ACVR1 (activin A receptor, type I)
Signalling relations curated in SPIKE. Organism: Homo sapiens.

- Member of: ACVR1/L1 (complex); ACVR1/L1 (family); TGFbR (family)
- Interacts with: INHBA (IP) [PMID 16189514]; SMAD9 (IP) [PMID 16189514]; SMAD5 (IP) [PMID 16189514]; SMAD1 (IP) [PMID 16189514]; BMP7 (IP) [PMID 16189514]; NEK9 (IP) [PMID 15761153]; ACVR1B (IP) [PMID 16189514]; FNTA (IP) [PMID 16189514]; ENG (IP) [PMID 16189514]